MIBiG BGC0000295: acinetoferrin

Organism: Acinetobacter haemolyticus (NCBI taxon 29430)
Biosynthetic class: NRPS, Type I
Locus: AB661448.1
Annotation: completeness unknown, quality questionable.

Compounds
acinetoferrin: C28H48N4O9, 584.3421 Da; SMILES CCCCC\C=C\C(=O)N(O)CCCNC(=O)CC(O)(CC(=O)NCCCN(O)C(=O)\C=C\CCCCC)C(O)=O; bioactivity: siderophore; database ids npatlas:NPA010195

Genes, in cluster order
acbA (BAM09326.1; 594 aa, + strand): putative acinetoferrin biosynthesis protein. predicted role: biosynthetic; domains IucA_IucC
acbB (BAM09327.1; 493 aa, + strand): putative acinetoferrin biosynthesis protein. predicted role: biosynthetic, additional
acbC (BAM09328.1; 605 aa, + strand): putative acinetoferrin biosynthesis protein. predicted role: biosynthetic; domains IucA_IucC
acbD (BAM09329.1; 212 aa, + strand): putative acinetoferrin biosynthesis protein. predicted role: biosynthetic, additional
actB (BAM09330.1; 123 aa, + strand): hypothetical protein
actC (BAM09331.1; 411 aa, + strand): putative ferric acinetoferrin transporter. predicted role: transport
actA (BAM09332.1; 752 aa, + strand): putative ferric acinetoferrin receptor. predicted role: transport
actD (BAM09333.1; 408 aa, + strand): putative acinetoferrin exporter. predicted role: transport
BAM09334.1 (185 aa, + strand): putative IS4 family transposase ORF 1
BAM09335.1 (144 aa, + strand): putative IS4 family transposase ORF 2

References: PMID 23378574